Cushing´s syndrome due to bilateral adrenal cortical disease: Bilateral macronodular adrenal cortical disease and bilateral micronodular adrenal cortical disease
Cushing´s syndrome due to bilateral adrenal cortical disease: Bilateral macronodular adrenal cortical disease and bilateral micronodular adrenal cortical disease. Marta Araujo-Castro, et al. Front Endocrinol (Lausanne). 2022;13:913253. PMC9389040, F1

Pathophysiology of bilateral macronodular adrenal cortical disease and bilateral micronodular adrenal cortical disease In normal adrenocortical cells, the MC2R receptor is activated by ACTH, leading to the activation of the G subunits of the latter activates the adenylate cyclase, which converts the ATP in cAMP. The phosphodiesterases (PDE) inactivates cAMP in AMP. cAMP is binding by the regulatory (R) subunits of the PKA, leading to the release of the catalytic (C) subunits. The catalytic subunits phosphorylate their targets, including the cAMP Response Element-Binding protein (CREB), which activates genes involved in steroidogenesis. ARMC5 blocks the cell cycle in G1 phase and induces apoptosis. (A) In BMACD, the PKA pathway is activated by a ACTH locally produced by clusters of corticotropin adrenal cells, b mutations in the gene coding for MC2R, c mutations in gene GNAS, d mutations in phosphodiesterase genes, e duplication of the catalytic subunit C, and f ARMC5 mutations, which lead to the activation of the cell cycle and the loss of apoptosis. (B) In PPNAD and iMAD, the PKA pathway is activated by (a2) mutations in the regulatory subunit R of PKA and (b2) mutations in phosphodiesterases genes, and (c2) duplication of the catalytic subunit.
